Reaction: 3-Chloro-2-hydroxymuconic semialdehyde + H(+) = 3-chlorocatechol + O2
Mass and charge balanced.
Compounds:
- 3-Chloro-2-hydroxymuconic semialdehyde (MNXM1372641; seedM:cpd14982), C6H4ClO4, charge -1, SMILES O=CCC=C(Cl)C(=O)C(=O)[O-]
- H(+) (MNXM1; mnx:PROTON), H, charge 1, SMILES [H+]
- 3-chlorocatechol (MNXM2934; chebi:27715), C6H5ClO2, charge 0, SMILES OC1=C(O)C(Cl)=CC=C1
- O2 (MNXM735438; chebi:15379), O2, charge 0, SMILES O=O

The same reaction in each source database:
- ModelSEED: O2 + 3-Chlorocatechol = H+ + 3-Chloro-2-hydroxymuconic semialdehyde

Names: 3-chlorocatechol:oxygen 1,2-oxidoreductase (decyclizing); R07827; biphenyl-2,3-diol 1,2-dioxygenase
EC numbers: 1.13.11.39 (biphenyl-2,3-diol 1,2-dioxygenase)
Source identifiers: ModelSEED rxn07618
MetaNetX MNXR196034
